Mathematical Models of Ionic Transport in the Distal Tubule of the Rat (CellML model, repository naito/ecell3_models)

Publication: PMID 11457714

This CellML model is a description of Chang and Fujita's 2001 mathematical model of an anion exchanger in the distal tubule of the rat: it is one component of an overall model of acid/base transport in a distal tubule.
Acid-base transport in the rat distal tubule of the kidney has been extensively studied by a variety of different experimental methods. These experiments have shown that in the early part of the distal tubule, H+ is secreted into the tubular fluid via a Na/H exchanger embedded in the luminal membrane (see below). Closely linked with this process is the transport of HCO3 - out of the cytosolic space into the basolateral space. This probably occurs via an anion exchanger (see below). In the late distal tubule, distinct cell types called intercalated cells are present. These cells are specifically involved in acid-base transport. Type A cells secrete H+ via a luminal H-ATPase (see and below), and they extrude HCO3 - via a basolateral anion exchanger. Type B cells have anion transporters on their opposite side, and they function to secrete HCO3 - into the tubular fluid.
The features of acid-base transport described above are captured in the mathematical models of Hangil Chang and Toshiro Fujita (2001). Their models of transporters simulate the transport kinetics of the Na/H exchanger, anion exchanger and the H-ATPase. The raw CellML descriptions of the models can be downloaded in various formats as described in .
The complete original paper reference is cited below:
A numerical model of acid-base transport in rat distal tubule, Hangil Chang and Toshiro Fujita, 2001, American Journal of Physiology , 281, F222-F243. (PDF and text versions of the article are available to Journal subscribers. PubMed ID: 11457714)

Component E_e
  values: E_e = 1 millimolar
  d(E_e)/dtime = delta_E_e_rxn0 + delta_E_e_rxn1
Component E_i
  values: E_i = 1 millimolar
  d(E_i)/dtime = delta_E_i_rxn2 + delta_E_i_rxn3
Component Cl_e
  values: Cl_e = 1 millimolar
  d(Cl_e)/dtime = delta_Cl_e_rxn0
Component Cl_i
  values: Cl_i = 1 millimolar
  d(Cl_i)/dtime = delta_Cl_i_rxn2
Component ECl_e
  values: ECl_e = 1 millimolar
  d(ECl_e)/dtime = delta_ECl_e_rxn0 + delta_ECl_e_rxn4
Component J_Cl_influx
  values: J_Cl_influx = 1 flux, Ki_Cl = 0.528 millimolar, Ki_HCO3 = 0.423 millimolar
  J_Cl_influx = (delta_ECl_i_rxn4 + delta_ECl_e_rxn4) * (1 + Cl_i / Ki_Cl + HCO3_i / Ki_HCO3)^(-1)
Component ECl_i
  values: ECl_i = 1 millimolar
  d(ECl_i)/dtime = delta_ECl_i_rxn2 + delta_ECl_i_rxn4
Component HCO3_e
  values: HCO3_e = 1 millimolar
  d(HCO3_e)/dtime = delta_HCO3_e_rxn1
Component EHCO3_e
  values: EHCO3_e = 1 millimolar
  d(EHCO3_e)/dtime = delta_EHCO3_e_rxn1 + delta_EHCO3_e_rxn5
Component HCO3_i
  values: HCO3_i = 1 millimolar
  d(HCO3_i)/dtime = delta_HCO3_i_rxn3
Component EHCO3_i
  values: EHCO3_i = 1 millimolar
  d(EHCO3_i)/dtime = delta_EHCO3_i_rxn3 + delta_EHCO3_i_rxn5
Component reaction0
  values: k0 = 1e+08 second order rate constant, k0_ = 7.87e+06 first order rate constant
  rate = k0 * ECl_e * Cl_e + -k0_ * E_e
  reaction: ECl_e (reactant), Cl_e (reactant), E_e (product), rate (rate)
Component reaction1
  values: k1 = 1e+08 second order rate constant, k1_ = 8.28e+06 first order rate constant
  rate = k1 * E_e * HCO3_e + -k1_ * EHCO3_e
  reaction: E_e (reactant), HCO3_e (reactant), EHCO3_e (product), rate (rate)
Component reaction2
  values: k2 = 1e+08 second order rate constant, k2_ = 7.87e+06 first order rate constant
  rate = k2 * E_i * Cl_i + -k2_ * ECl_i
  reaction: E_i (reactant), Cl_i (reactant), ECl_i (product), rate (rate)
Component reaction3
  values: k3 = 1e+08 second order rate constant, k3_ = 8.28e+06 first order rate constant
  rate = k3 * E_i * HCO3_i + -k3_ * EHCO3_i
  reaction: E_i (reactant), HCO3_i (reactant), EHCO3_i (product), rate (rate)
Component reaction4
  values: k4 = 514000 first order rate constant, k4_ = 92600 first order rate constant
  rate = k4 * ECl_e + -k4_ * ECl_i
  reaction: ECl_e (reactant), ECl_i (product), rate (rate)
Component reaction5
  values: k5 = 324000 first order rate constant, k5_ = 58300 first order rate constant
  rate = k5 * EHCO3_e + -k5_ * EHCO3_i
  reaction: EHCO3_e (reactant), EHCO3_i (product), rate (rate)